lantibiotic transport system permease protein
KEGG ortholog K20461
Symbol: nukG, mcdG, sboG

[Pathways]
  ABC transporters (map02010)

[Functional classification]
  KEGG Orthology (KO) > Brite Hierarchies > Protein families: signaling and cellular processes > Transporters
  Transporters > ABC transporters, prokaryotic type > ABC-2 type and other transporters > Lantibiotic transporter

[Cross-references]
  COG: COG4200
  TC: 3.A.1.124.3 3.A.1.124.4 3.A.1.124.5

[References]
  Papadelli M et al. Characterization of the gene cluster involved in the biosynthesis of macedocin, the lantibiotic produced by Streptococcus macedonicus. FEMS Microbiol Lett 272:75-82 (2007) doi:10.1111/j.1574-6968.2007.00740.x
